Relations of Homo sapiens LINC00347 in Comparative Toxicogenomics Database, through Pathway Commons

LINC00347 is affected by pentanal [PMID 26079696].